Transmission across Electrical Synapses

Organism: Homo sapiens
Source: Reactome R-HSA-112307

Parent pathway: Neuronal System
Child pathways:
- Electric Transmission Across Gap Junctions

Electrical transmission across nerve cells is accomplished when the current generated in the upstream neuron spreads to the downstream neuron through a path of low electrical resistance. In neurons this is accomplished at gap junctions. Electrical synapses are found in neuronal tissue where the activity of neurons must be highly synchronized. The neurons responsible for hormone secretion from the mammalian hypothalamus are a class of highly synchronized electric neurons. Gap junctions connecting the presynaptic cell with the postsynaptic cell allow current generated in the presynaptic cell to flow directly into the postsynaptic cell. Transmission speed is dramatically increased in such a system. The junction itself is composed of two hemichannels, one each on the pre- and postsysnaptic cells. These channels are composed of members of the connexin family of proteins.

Genes (sub-pathways included) (5): GJA10, GJC1, GJD2, PANX1, PANX2